Sh2b3 (MGI:MGI:893598)
GO-CAM causal activity model. Organism: Mus musculus.

Annotated activities:
- Sh2b3 acts causally upstream of or within hemopoiesis [PMID 11805142]
- Sh2b3 acts causally upstream of or within cell differentiation (occurs in embryo; results in acquisition of features of hematopoietic stem cell) [PMID 14612394]
- Sh2b3 acts causally upstream of or within intracellular signal transduction [PMID 11805142]
- Sh2b3 acts causally upstream of or within embryonic hemopoiesis [PMID 14612394]
- Sh2b3 has protein binding; input Kit [PMID 11805142]